tet3 (ZFIN:ZDB-GENE-060526-109)
GO-CAM causal activity model. Organism: Danio rerio.

Annotated activities:
- tet3 acts causally upstream of or within regulation of interleukin-13 production [mutant phenotype: PMID 27418527]
- tet3 acts causally upstream of or within cellular response to lipopolysaccharide [mutant phenotype: PMID 27418527]
- tet3 acts causally upstream of or within hemopoiesis [genetic interaction: PMID 26257178]
- tet3 acts causally upstream of or within endothelial to hematopoietic transition [genetic interaction: PMID 26257178]